Organism: Homo sapiens
Category: Metabolite Pathway / Disease

## Summary
Hereditary folate malabsorption, also known as folic acid transport defect, is an extremely rare inborn error of metabolism (IEM) and autosomal recessive disorder of the folate metabolism pathway. It is caused by a defect in the SLC46A1 gene that encodes the proton-coupled folate transporter protein which is responsible for folate uptake from the intestines. Hereditary folate malabsorption is characterized by low concentrations of folate in the serum and cerebrospinal fluid. Symptoms include feeding difficulties and failure to thrive and anemia, as well as potential neurological issues such as seizures and developmental delays. When infants are born with hereditary folate malabsorption, there are initially few signs, as folate is provided across the placenta, but after birth, folate absorption is inhibited and these symptoms begin to be exhibited. Treatment for hereditary folate malabsorption includes intramuscular or oral doses of reduced folates to bring cerebrospinal fluid folate levels to a normal range, as well as blood transfusions if severe anemia is present. It is estimated that hereditary folate malabsorption affects less than 1 in 1,0000,000 people, with only approximately 30 reported cases.

## Reactions and transport
1. 5-Formiminotetrahydrofolic acid <=> Ammonia + 5,10-Methenyltetrahydrofolic acid; catalysed by Formimidoyltransferase-cyclodeaminase (FTCD); in Cytoplasm
2. 5,10-Methenyltetrahydrofolic acid + NADPH <=> 5,10-Methylene-THF + NADP; catalysed by C-1-tetrahydrofolate synthase, cytoplasmic (MTHFD1); in Cytoplasm
3. 5,10-Methylene-THF + NADH => 5-Methyltetrahydrofolic acid + NAD; catalysed by Methylenetetrahydrofolate reductase (MTHFR); EC 1.5.1.20; in Cytoplasm
4. 5,10-Methenyltetrahydrofolic acid + NADH <=> NAD + 5,10-Methylene-THF; catalysed by Bifunctional methylenetetrahydrofolate dehydrogenase/cyclohydrolase, mitochondrial (MTHFD2); in Mitochondrion
5. Adenosine triphosphate + N5-Formyl-THF => 5,10-Methenyltetrahydrofolic acid + Adenosine diphosphate + Phosphate; catalysed by 5-formyltetrahydrofolate cyclo-ligase (MTHFS); EC 6.3.3.2; in Cytoplasm
6. Transport: Folic acid [Extracellular Space] => Folic acid [Cytoplasm]; transporter: Proton-coupled folate transporter (SLC46A1)
7. Transport: Tetrahydrofolic acid [Cytoplasm] => Tetrahydrofolic acid [Mitochondrion]
8. Formic acid [Mitochondrion] + Adenosine triphosphate [Mitochondrion] + Tetrahydrofolic acid [Cytoplasm] => Adenosine diphosphate [Mitochondrion] + Phosphate [Mitochondrion] + 10-Formyltetrahydrofolate [Cytoplasm]; catalysed by Monofunctional C1-tetrahydrofolate synthase, mitochondrial (MTHFD1L) in Mitochondrion, C-1-tetrahydrofolate synthase, cytoplasmic (MTHFD1) in Cytoplasm
9. Hydrogen Ion [Cytoplasm] + 10-Formyltetrahydrofolate [Cytoplasm] <=> Water [Mitochondrion] + 5,10-Methenyltetrahydrofolic acid [Cytoplasm]; catalysed by Bifunctional methylenetetrahydrofolate dehydrogenase/cyclohydrolase, mitochondrial (MTHFD2) in Mitochondrion, C-1-tetrahydrofolate synthase, cytoplasmic (MTHFD1) in Cytoplasm
10. Water + 10-Formyltetrahydrofolate + NADP => Carbon dioxide + Tetrahydrofolic acid + NADPH; catalysed by Cytosolic 10-formyltetrahydrofolate dehydrogenase (ALDH1L1); EC 1.5.1.6; in Cytoplasm
11. Tetrahydrofolic acid + NADP <=> NADPH + Dihydrofolic acid; catalysed by Dihydrofolate reductase (DHFR); EC 1.5.1.3; in Cytoplasm
12. Dihydrofolic acid + NADP <=> Folic acid + NADPH; catalysed by Dihydrofolate reductase (DHFR); EC 1.5.1.3; in Cytoplasm
13. L-Methionyl-tRNA(Met) + 10-Formyltetrahydrofolate => N-formylmethionyl-tRNA(fMet) + Tetrahydrofolic acid; catalysed by Methionyl-tRNA formyltransferase, mitochondrial (MTFMT); EC 2.1.2.9; in Mitochondrion
14. Adenosine triphosphate + L-Glutamic acid + Tetrahydrofolic acid => Adenosine diphosphate + Phosphate + Tetrahydrofolyl-[Glu](2); catalysed by Folylpolyglutamate synthase, mitochondrial (FPGS); EC 6.3.2.17; in Cytoplasm
15. Adenosine triphosphate + L-Glutamic acid + Tetrahydrofolyl-[Glu](2) => Tetrahydrofolyl-[Glu](n) + Adenosine diphosphate + Phosphate; catalysed by Folylpolyglutamate synthase, mitochondrial (FPGS); EC 6.3.2.17; in Cytoplasm
16. Water + Tetrahydrofolyl-[Glu](n) => L-Glutamic acid + Tetrahydrofolyl-[Glu](2); catalysed by Gamma-glutamyl hydrolase (GGH); EC 3.4.19.9; in Lysosome
17. N5-Formyl-THF + L-Glutamic acid => N-Formyl-L-glutamic acid + Tetrahydrofolic acid; catalysed by Formimidoyltransferase-cyclodeaminase (FTCD); in Cytoplasm

## Linked pathways
Glutamate Metabolism (SMP0000072) via L-Glutamic acid; Methionine Metabolism (SMP0000033) via Tetrahydrofolic acid, 5-Methyltetrahydrofolic acid; Histidine Metabolism (SMP0000044) via 5-Formiminotetrahydrofolic acid, Tetrahydrofolic acid; Pyrimidine Metabolism (SMP0000046) via Dihydrofolic acid, 5,10-Methylene-THF; Purine Metabolism (SMP0000050) via Tetrahydrofolic acid, 10-Formyltetrahydrofolate; Glycine and Serine Metabolism (SMP0000004) via Tetrahydrofolic acid, 5,10-Methylene-THF

## Proteins
Folylpolyglutamate synthase, mitochondrial (FPGS, Q05932); Bifunctional methylenetetrahydrofolate dehydrogenase/cyclohydrolase, mitochondrial (MTHFD2, P13995); C-1-tetrahydrofolate synthase, cytoplasmic (MTHFD1, P11586); Methionyl-tRNA formyltransferase, mitochondrial (MTFMT, Q96DP5); Monofunctional C1-tetrahydrofolate synthase, mitochondrial (MTHFD1L, Q6UB35); Cytosolic 10-formyltetrahydrofolate dehydrogenase (ALDH1L1, O75891); Formimidoyltransferase-cyclodeaminase (FTCD, O95954); 5-formyltetrahydrofolate cyclo-ligase (MTHFS, P49914); Gamma-glutamyl hydrolase (GGH, Q92820); Dihydrofolate reductase (DHFR, P00374); Proton-coupled folate transporter (SLC46A1, Q96NT5); Methylenetetrahydrofolate reductase (MTHFR, P42898)

## Metabolites
10-Formyltetrahydrofolate; 5,10-Methenyltetrahydrofolic acid; 5,10-Methylene-THF; 5-Formiminotetrahydrofolic acid; 5-Methyltetrahydrofolic acid; Adenosine diphosphate; Adenosine triphosphate; Ammonia; Carbon dioxide; Dihydrofolic acid; Folic acid; Formic acid; Hydrogen Ion; L-Glutamic acid; N-Formyl-L-glutamic acid; N5-Formyl-THF; NAD; NADH; NADP; NADPH; Phosphate; Tetrahydrofolic acid; Tetrahydrofolyl-[Glu](2); Tetrahydrofolyl-[Glu](n); Water

## References
PMID 11807405, PMID 20301716, PMID 21346251, PMID 20814827, PMID 21876184, PMID 6323448, PMID 6687716, PMID 21813566, PMID 3053686, PMID 14702039, PMID 17974005

Pathway: Folate Malabsorption, Hereditary (SMP0000724, PW000701)